RPP0 (SGD:S000004332)
GO-CAM causal activity model. Organism: Saccharomyces cerevisiae S288C.

Annotated activities:
- RPP0 has large ribosomal subunit rRNA binding [direct assay: PMID 16164560]
- RPP0 acts in cytoplasmic translation [mutant phenotype: PMID 8195220]
- RPP0 acts in ribosomal large subunit assembly [mutant phenotype: PMID 8195220]
- RPP0 has structural constituent of ribosome [direct assay: PMID 22096102]
Other statements:
- RPP0 (located in cytoplasm) [direct assay: PMID 19797078]
- RPP0 (part of 90S preribosome) [high throughput direct assay: PMID 12150911]
- RPP0 (part of cytosolic large ribosomal subunit) [direct assay: PMID 22096102]